Pathway figure: Biochemical Markers for the Diagnosis of Mitochondrial Fatty Acid Oxidation Diseases
Paper: Biochemical Markers for the Diagnosis of Mitochondrial Fatty Acid Oxidation Diseases. Pedro Ruiz-Sala, et al. J Clin Med. 2021 Nov;10(21):4855. PMC8584803, F1
Text mining of the figure suggests these Homo sapiens genes: CPT2, C2, C3
Text mining of the figure suggests these Mus musculus genes: C2, C3, ci

Caption: Main stages in carnitine and fatty acid ß-oxidation cycle. Uptake and activation of FA, in gray: FATP, FAT/CD36: fatty acid transporters; AS: acyl-CoA synthetase; Cycling of carnitine to pass the FA to the mitochondrial matrix, in red: OCTN2: carnitine transporter; CPT I: carnitine palmitoyltransferase I; CACT: carnitine-acylcarnitine translocase; CPT II: carnitine palmitoyltransferase II; β-Oxidation spiral, in green: SCAD: short-chain acyl-CoA dehydrogenase; MCAD: medium-chain acyl-CoA dehydrogenase; VLCAD: very long-chain acyl-CoA dehydrogenase; SCEH: short-chain enoyl-CoA hydratase; LCEH: long-chain enoyl-CoA hydratase; HAD (M/SCHAD): 3-hydroxyacyl-CoA dehydrogenase; LCHAD: long-chain 3-hydroxyacyl-CoA dehydrogenase; S/MCKAT: short/medium-chain 3-ketoacyl-CoA thiolase; LCKAT: long-chain 3-ketoacyl-CoA thiolase; MTP: mitochondrial trifunctional protein; MAD: multiple acyl-CoA dehydrogenase; Electron transfer and respiratory chain pathway, in blue: CoQ, CI, CII, CIII, CIV, CV: coenzyme Q and mitochondrial respiratory complexes I, II, III, IV and V.
